Gene list: ADULT_VASCULAR_LEAF
Species: Arabidopsis thaliana
Database: PlantGSEA
Description: PO:0006340 adult vascular leaf
Authors: TAIR workers
Collection: PO

Genes (40):
AT3G62710, XYL1, BGAL16, AT2G16730, DEL1, GID1A, FRUCT5, HUB2, GID1B, XGD1, GEM, TMT3, AGL31, BGAL10, ATAF2, MAF1, BGAL15, BGAL8, AT5G04885, KELP, MUM2, TMT2, BGAL4, GNC, ATBFRUCT1,
AT5G20940, CWINV5, OPR3, BGAL2, HUB1, BGAL17, AT5G20950, GID1C, BZIP24, BGAL9, BGAL1, FXG1, BGAL12, TMT1, XCT
